Pathway figure: Disintegrin and metalloproteinase domain 17-epidermal growth factor receptor signaling contributes to oral cancer pain
Paper: A disintegrin and metalloproteinase domain 17-epidermal growth factor receptor signaling contributes to oral cancer pain. Nicole N. Scheff, et al. Pain. ;161(10):2330-2343. PMC9244849, F4
Candidate Homo sapiens genes, from OCR of the figure and alias matching: BCR, CD19, SYK, RAC1, CD37, TSC1, TSC2, RHEB, BAD, MDM2, BRCA1, RBL2, MEI1, EIF4B
Candidate Mus musculus genes, from OCR of the figure and alias matching: Bcr, Cd19, Syk, Rac1, Cd37, Tsc1, Tsc2, Rheb, Bad, Mdm2, tor, Brca1, Rbl2, Fasl, Mei1, Eif4b

Caption: KEGG’s PI3K-Akt pathway and differentially expressed results from the nociceptive trait. Pathway analysis of the DEGs in the cell lines that generated nociceptive behavior compared to the cell lines that did not generate nociception produced 13 KEGG pathways (P < 0.05). Significant pathways included those involved in PI3K-Akt (hsa04151; P = 0.008). Protein products of DEGs found in the pathways are highlighted red. KEGG, Kyoto Encyclopedia of Genes and Genome.
